LysR regulon
Photorhabdus luminescens subsp. laumondii TTO1, RegPrecise 3

Biological process: Lysine biosynthesis
Effector: LL-2,6-Diaminopimelate
Regulator family: LysR
Regulator locus tag: plu1190
Regulog: LysR - Enterobacteriales
Regulator type: Transcription factor
Size: 2 genes in 2 operons
Method: comparative genomics reconstruction; positions are relative to the first gene's start codon

Regulated operons:
- lysR. Site: CTATTCATCTGTGATATA at -47 (score 4.7). Genes: lysR (plu1190): Transcriptional activator protein LysR.
- lysA. Site: TATATCACAGATGAATAG at -84 (score 4.7). Genes: lysA (plu1191): Diaminopimelate decarboxylase (EC 4.1.1.20).
